Function and regulation of AMPK leading to tumor suppression
Targeting the AMP-Activated Protein Kinase for Cancer Prevention and Therapy. InYoung Kim, et al. Front Oncol. 2013;3:175. PMC3711071, F1

Function and regulation of AMPK leading to tumor suppression. AMPK is activated when AMP/ATP or ADP/ATP ratios in the cells rise due to various physiological stresses, such as hypoglycemia and hypoxemia, leading to the activation of LKB1. Metformin and phenformin can also mimic these stressors and lead to AMPK activation in a LKB1-dependent manner. CaMKKβ activates AMPK in response to calcium increase. Catabolic pathways, such as fatty acid oxidation, are activated by AMPK. For example, AMPK phosphorylation leads to the inactivation of acetyl CoA carboxylase (ACC2). On the other hand, AMPK inhibits anabolic pathways, such as fatty acid synthesis, mediated by ACC1. One of the most well-known pathways of AMPK is through the TSC1/TSC2 complex, leading to the downregulation of mTOR, which can also can be activated downstream of the PI3K-AKT and Ras-Raf-MEK-ERK signaling pathways. The mTOR pathway suppresses apoptosis via its effect on the tumor suppressors p53 and p27 and inhibits autophagy by suppressing UNC-51-like kinase 1 (ULK1) and ULK2. AMPK downregulates these effects of mTOR, thus leading to increased apoptosis and autophagy-mediated cell death. Independent of mTOR, AMPK phosphorylates and activates ULK1 and ULK2, thus triggering autophagy. Furthermore, AMPK has been shown to downregulate the expression of cyclooxygenase (COX)-2, which contributes to the pathophysiological progression of certain human cancers and inflammatory disorders. AMPK is necessary for the expression of xeroderma pigmentosum C (XPC) to promote DNA repair following UV damage.

Candidate Homo sapiens genes, from OCR of the figure and alias matching: TSC1, TSC2, ULK1, ULK2, XPC, MTOR
